Signed pathway graph from Reactome. Organism: Homo sapiens.

- ATP activates or gives rise to (+) BRCA1; H2AFX; MDC1; NBN; ADP
- NBN activates or gives rise to (+) NBN; ADP
- MDC1 activates or gives rise to (+) BRCA1; MDC1; ADP
- H2AFX activates or gives rise to (+) H2AFX; ADP
- UniProt:Q13315 ATM activates or gives rise to (+) BRCA1; ADP
- BRCA1 activates or gives rise to (+) ADP; BRCA1

Genes (5): ATM, BRCA1, H2AX, MDC1, NBN

Pathway: ATM mediated phosphorylation of repair proteins